Candidate Homo sapiens genes, from OCR of the figure and alias matching: AGA, TNF, PLLP, MTOR, BID, FAS, FADD

Caption: Relationship between PI3K/Akt signaling pathway and apoptosis, inflammation, autophagy, and oxidative stress. After the activation of PI3K/AKT signaling pathway: (1) it can act on the downstream targets such as NF-κB, mammalian target of rapamycin (mTOR), and down-regulate the expression of cysteinyl aspartate specific proteinase-9 (Caspase-9), cysteinyl aspartate specific proteinase-3 (Caspase-3), and apoptosis-related protein B lymphocyte tumor-2 (Bcl-2) associated x protein (Bax), ultimate anti-apoptosis; (2) it up-regulates the expression of low complexity communications codec II/I (LC3-II/LC3-I), Beclin-1, interleukin-1 (IL-1), and toll-like receptor 4 (TLR4) to achieve the effect of anti-autophagy; (3) it inhibits the expression of pro-inflammatory factors induced by NF-κB to achieve the effect of anti-inflammation; (4) activated Akt further activates Nrf2, to achieve the effect of anti-oxidative stress.
Paper: A New Therapeutic Trend: Natural Medicine for Ameliorating Ischemic Stroke via PI3K/Akt Signaling Pathway. Xian Liu, et al. Molecules. 2022 Nov;27(22):7963. PMC9694461, F1
Pathway figure: New Therapeutic Trend: Natural Medicine for Ameliorating Ischemic Stroke via PI3K/Akt Signaling Pathway
